MNXR160275: Phosphatidate phosphatase (14:0/16:1(9Z))

Reaction: 1,2-Diacyl-sn-glycerol(14:0/16:1(9Z)) + phosphate = 1-tetradecanoyl-2-9-hexadecenoyl-sn-glycerol-3-phosphate + H2O
Not balanced or not checked.
Compounds:
- 1,2-Diacyl-sn-glycerol(14:0/16:1(9Z)) (MNXM1091499; biggM:12dgr1401619Z)
- phosphate (MNXM9; chebi:43474), HO4P, charge -2, SMILES [H]OP(=O)([O-])[O-]
- 1-tetradecanoyl-2-9-hexadecenoyl-sn-glycerol-3-phosphate (MNXM1093515; biggM:pa1401619Z)
- H2O (WATER; mnx:WATER), H2O, charge 0, SMILES [H]O[H]

The same reaction in each source database:
- BiGG PAPA_MYRS_HDE_c (Phosphatidate phosphatase (14:0/16:1(9Z))): Phosphate + 1,2-Diacyl-sn-glycerol(14:0/16:1(9Z)) = H2O H2O + 1-tetradecanoyl-2-9-hexadecenoyl-sn-glycerol-3-phosphate
- BiGG PAPA_MYRS_HDE_h (Phosphatidate phosphatase(14:0/16:1(9Z)) chloroplast): Phosphate + 1,2-Diacyl-sn-glycerol(14:0/16:1(9Z)) = H2O H2O + 1-tetradecanoyl-2-9-hexadecenoyl-sn-glycerol-3-phosphate
